MNXR169793: reaction in the MetaNetX namespace

Reaction: 13-hydroxy-octadecanoate (MNXM104652) + (9Z)-octadecenoate (MNXM1364393) + H(+) (MNXM1) = 13-(9Z-octadecenoyloxy)-octadecanoate (MNXM163117) + H2O (WATER)
Mass and charge balanced.
Compounds:
- 13-hydroxy-octadecanoate (MNXM104652; chebi:136304), C18H35O3, charge -1, SMILES CCCCCC(O)CCCCCCCCCCCC(=O)[O-]
- (9Z)-octadecenoate (MNXM1364393; chebi:30823), C18H33O2, charge -1, SMILES CCCCCCCC/C=C\CCCCCCCC(=O)[O-]
- H(+) (MNXM1; mnx:PROTON), H, charge 1, SMILES [H+]
- 13-(9Z-octadecenoyloxy)-octadecanoate (MNXM163117; chebi:136303), C36H67O4, charge -1, SMILES CCCCCCCC/C=C\CCCCCCCC(=O)OC(CCCCC)CCCCCCCCCCCC(=O)[O-]
- H2O (WATER; mnx:WATER), H2O, charge 0, SMILES [H]O[H]

The same reaction in each source database:
- Rhea 52064: 13-(9Z-octadecenoyloxy)-octadecanoate + H2O = 13-hydroxy-octadecanoate + (9Z)-octadecenoate + H(+)
